A scenario is the conversion of a defined substrate into a defined product. Each reaction list is pooled over the scenarios named above it and their alternative paths, so a single conversion may use only some of its reactions.

Scenarios: Maltose to Glucose; Maltose to Glucose and Glucose6P; Maltose6P to Glucose and Glucose6P
  H2O + Maltose => 2 D-Glucose (EC 3.2.1.20)
  Phosphate + Maltose <=> D-Glucose + beta-D-Glucose 1-phosphate (EC 2.4.1.8)
  beta-D-Glucose 1-phosphate <=> beta-D-Glucose 6-phosphate (EC 5.4.2.6)
  H2O + maltose-6-phosphate => D-Glucose + D-glucose-6-phosphate (EC 3.2.1.122)
  Acetyl-CoA + Maltose <=> CoA + Acetyl-maltose (EC 2.3.1.79)

Name of this SEED subsystem: Maltose and Maltodextrin Utilization